MNXR148869: type 1 galactoside alpha-(1,2)-fucosyltransferase

Reaction: GDP + alpha-L-fucosyl-(1->2)- beta-D-galactosyl-(1->3)-N-acetyl-beta-D-glucosaminyl-(1->3)-beta-D-galactosyl-(1->4)-beta-D-glucosyl-(1<->1')-N-acylsphing-4-enine = a beta-D-Gal-(1->3)-beta-D-GlcNAc-(1->3)-beta-D-Gal-(1->4)-beta-D-Glc-(1<->1')-Cer(d18:1(4E)) + GDP-beta-L-fucose
Not balanced or not checked.
Compounds:
- GDP (MNXM1103285; chebi:58189), C10H12N5O11P2, charge -3, SMILES NC1=NC2=C(N=CN2[C@@H]2O[C@H](COP(=O)([O-])OP(=O)([O-])[O-])[C@@H](O)[C@H]2O)C(=O)N1
- alpha-L-fucosyl-(1->2)- beta-D-galactosyl-(1->3)-N-acetyl-beta-D-glucosaminyl-(1->3)-beta-D-galactosyl-(1->4)-beta-D-glucosyl-(1<->1')-N-acylsphing-4-enine (MNXM730678; chebi:28743), C51H89N2O27*, charge 0, SMILES [*]C(=O)N[C@@H](CO[C@@H]1O[C@H](CO)[C@@H](O[C@@H]2O[C@H](CO)[C@H](O)[C@H](O[C@@H]3O[C@H](CO)[C@@H](O)[C@H](O[C@@H]4O[C@H](CO)[C@H](O)[C@H](O)[C@H]4O[C@@H]4O[C@@H](C)[C@@H](O)[C@@H](O)[C@@H]4O)[C@H]3NC(C)=O)[C@H]2O)[C@H](O)[C@H]1O)[C@H](O)/C=C/CCCCCCCCCCCCC
- a beta-D-Gal-(1->3)-beta-D-GlcNAc-(1->3)-beta-D-Gal-(1->4)-beta-D-Glc-(1<->1')-Cer(d18:1(4E)) (MNXM1103929; chebi:17292), C45H79N2O23*, charge 0, SMILES [*]C(=O)N[C@@H](CO[C@@H]1O[C@H](CO)[C@@H](O[C@@H]2O[C@H](CO)[C@H](O)[C@H](O[C@@H]3O[C@H](CO)[C@@H](O)[C@H](O[C@@H]4O[C@H](CO)[C@H](O)[C@H](O)[C@H]4O)[C@H]3NC(C)=O)[C@H]2O)[C@H](O)[C@H]1O)[C@H](O)/C=C/CCCCCCCCCCCCC
- GDP-beta-L-fucose (MNXM1364176; chebi:57273), C16H23N5O15P2, charge -2, SMILES C[C@@H]1O[C@H](OP(=O)([O-])OP(=O)([O-])OC[C@H]2O[C@@H](N3C=NC4=C3N=C(N)NC4=O)[C@H](O)[C@@H]2O)[C@@H](O)[C@H](O)[C@@H]1O
EC numbers: 2.4.1.69 (type 1 galactoside alpha-(1,2)-fucosyltransferase)

The same reaction in each source database:
- KEGG R04646: 1,3-beta-D-Galactosyl-N-acetyl-D-glucosaminyl-1,3-beta-D-galactosyl-1,4-D-glucosylceramide + GDP-L-fucose <=> Fuc-alpha1->2Gal-beta1->3GlcNAc-beta1->3Gal-beta1->4Glc-beta1-1'Cer + GDP
- Rhea 32175: a beta-D-Gal-(1->3)-beta-D-GlcNAc-(1->3)-beta-D-Gal-(1->4)-beta-D-Glc-(1<->1')-Cer(d18:1(4E)) + GDP-beta-L-fucose = alpha-L-fucosyl-(1->2)- beta-D-galactosyl-(1->3)-N-acetyl-beta-D-glucosaminyl-(1->3)-beta-D-galactosyl-(1->4)-beta-D-glucosyl-(1<->1')-N-acylsphing-4-enine + GDP + H(+)
